C-terminal-propeptides-of-procollagen (cpd22478) in ModelSEED biochemistry

Synonyms: a C-terminal domain of procollagen

MetaCyc C-terminal-propeptides-of-procollagen

Formed in:
- H2O + Procollagens <=> C-terminal-propeptides-of-procollagen + Peptides (rxn18145, EC 3.4.24.19)
- H2O + Procollagens <=> C-terminal-propeptides-of-procollagen + Procollagen-no-C-terminus (rxn46581, EC 3.4.24.19)